Curated chemical-gene interactions, Comparative Toxicogenomics Database
Organism: Mus musculus

The compound results in decreased expression of mRNA:
- Birc5, Casp3, Ccnb2, Ccne1, Dnmt3a, Esr1, Nos2, Ptger3, Ptger4, Rassf1, Rxrg (PMID 17849452)
- Ccnd1, mt-Co2, Odc1 (PMID 17178900)
- Sp7 (PMID 25932594)

The compound results in increased expression of mRNA:
- Abca1, Fabp4, Plin1 (PMID 25932594)
- Apod, Cyp26b1, Kng1 (PMID 17849452)
- Angptl4, Tgm2 (PMID 21622945)
- Scd1 (PMID 17178900)

The compound results in increased expression of:
- Abca1 (PMID 21622945)

The compound results in increased expression of protein:
- Fabp4 (PMID 21622945)

Interactions in context:
- diazepinylbenzoic acid inhibits the reaction [the compound results in increased expression of ABCA1 mRNA] (PMID 25932594)
- [[Dexamethasone co-treated with INS protein co-treated with 1-Methyl-3-isobutylxanthine] co-treated with the compound] results in increased expression of SLC27A1 mRNA (PMID 10777552)
- [Dexamethasone co-treated with INS protein co-treated with 1-Methyl-3-isobutylxanthine] results in increased susceptibility to the compound (PMID 10777552)
- diazepinylbenzoic acid inhibits the reaction [the compound results in increased expression of TGM2 mRNA] (PMID 25932594)

Effects on cell and tissue processes:
- the compound results in decreased embryonic morphogenesis, in Embryoid Bodies, Cells, Cultured (PMID 26385866)
- the compound results in increased negative regulation of cell population proliferation, in Embryoid Bodies, Cells, Cultured (PMID 26385866)
- the compound results in increased positive regulation of fat cell differentiation, in Mesenchymal Stem Cells, Cells, Cultured (PMID 25932594)

Compound: Bexarotene (MeSH D000077610)
